Relations of Homo sapiens CTNNA3 in Comparative Toxicogenomics Database, through Pathway Commons
Pathway Commons computed the links between genes from records about chemicals. Many just mean that two genes share a chemical or a treatment in the cited papers.

CTNNA3 has its expression controlled by PPARA [PMID 19710929].
CTNNA3 is affected by Aflatoxin B2 alpha [PMID 30157460]; CGP 52608 [PMID 28238834]; N-Nitrosopyrrolidine [PMID 32234424]; O-methyleugenol [PMID 32234424]; aflatoxin B1 [PMID 27153756, 32234424]; aristolochic acid A [PMID 33212167]; benzo[a]pyrene [PMID 27901495, 30157460, 32234424]; bisphenol A [PMID 31601247]; doxorubicin [PMID 29803840]; phenobarbital [PMID 19084549]; pirinixic acid [PMID 19710929]; sodium arsenite [PMID 28589171]; sunitinib [PMID 31533062]; tebuconazole [PMID 30458266]; triclosan [PMID 30510588]; valproic acid [PMID 37505509].
CTNNA3 is in a complex with RORA.